Kinetic measurements of one enzymatic reaction
Hordeum vulgare: nucleoside-triphosphate diphosphatase (EC 3.6.1.9), sagppase (Q9AVV7). Source: Two isoforms of a nucleotide-sugar pyrophosphatase/phosphodiesterase from barley leaves (Hordeum vulgare L.) are distinct oligomers of HvGLP1, a germin-like protein (PMID 11172808).
  - forward direction; tissue leaf; pH 6, 37 °C; Km(UDPglucose) 0.0019 M
Rattus norvegicus: nucleoside-triphosphate diphosphatase (EC 3.6.1.9).
  - forward direction; rate law Michaelis-Menten; pH 8.9, 25 °C; Km(UDPglucose) 0.0005 M, concentration(unknown compound) 6e-05 mg/ml, Vmax 0.002 mol s^-1 g^-1
Rattus norvegicus: nucleoside-triphosphate diphosphatase (EC 3.6.1.9), Enpp3 (P97675). Source: The purification and properties of detergent-solubilized rat liver nucleotide pyrophosphatase (PMID 4403504).
  - forward direction; tissue liver; rate law Michaelis-Menten; pH 7.6, 37 °C; Km(UDPglucose) 0.000149 M
Sus scrofa: UDP-sugar diphosphatase (EC 3.6.1.45).
  - forward direction; rate law Michaelis-Menten; pH 9, 37 °C; concentration(Mg2+) 0.01 M, concentration(UDPglucose) 0 to 0.005 M, Vmax/Km(UDPglucose) 0.2217 l g^-1 s^-1, Vmax 0.0001333 mol s^-1 g^-1, Km(UDPglucose) 0.0006 M

Reaction: H2O + UDPglucose <-> UMP + D-Glucose 1-phosphate (SABIO-RK)